Organisms with evidence: Homo sapiens, Aspergillus terreus, Salmonella enterica subsp. enterica serovar Typhimurium, Escherichia coli str. K-12 substr. MG1655, Arabidopsis thaliana, Mycobacterium tuberculosis H37Rv, Saccharomyces cerevisiae, Azotobacter vinelandii, Haloarcula marismortui, Helicobacter pylori SS1, Chlorobium limicola, Sulfurisphaera tokodaii str. 7, Helicobacter pylori 26695, Methanococcus maripaludis, Hydrogenobacter thermophilus, Trypanosoma brucei, Trichomonas vaginalis, Advenella mimigardefordensis DPN7, Ascaris suum, Methylorubrum extorquens AM1, Medicago sativa, Sus scrofa, Mytilus trossulus, Triticum aestivum, Daucus carota, Acetobacter aceti
Source: MetaCyc

Steps:
1. citrate <=> cis-aconitate + H2O (EC 4.2.1.3)
   enzyme: citrate dehydratase [Homo sapiens], encoded by ACO2 (Q99798); located in mitochondrial lumen
   enzyme: aconitase [Aspergillus terreus], encoded by Aco (O74699); located in mitochondrial lumen
   enzyme: aconitate hydratase [Salmonella enterica], encoded by acnB (STM0158), acnA (STM1712)
   enzyme: citrate hydro-lyase [Escherichia coli], encoded by acnB (b0118); cofactors: a [4Fe-4S] iron-sulfur cluster; located in cytosol
   enzyme: citrate hydro-lyase (cis-aconitate-forming), gene not recorded (protein aconitase)
   enzyme: Cytoplasmic aconitate hydratase [Homo sapiens], encoded by ACO1 (P21399); located in cytosol
   enzyme: aconitase [Arabidopsis thaliana], encoded by ACO1 (At4g35830)
   enzyme: citrate hydro-lyase (cis-aconitate-forming) [Mycobacterium tuberculosis], encoded by acn (Rv1475c)
   enzyme: aconitate hydratase [Saccharomyces cerevisiae], encoded by ACO1 (YLR304C)
   enzyme: citrate hydro-lyase (cis-aconitate-forming) [Escherichia coli], encoded by acnA (b1276); cofactors: a [4Fe-4S] iron-sulfur cluster; located in cytosol
   follows step 9
2. cis-aconitate + H2O <=> D-threo-isocitrate (EC 4.2.1.3)
   enzyme: D-threo-isocitrate hydro-lyase (cis-aconitate-forming) [Mycobacterium tuberculosis], encoded by acn (Rv1475c)
   enzyme: D-threo-isocitrate hydro-lyase (cis-aconitate-forming) [Escherichia coli], encoded by acnA (b1276); cofactors: a [4Fe-4S] iron-sulfur cluster; located in cytosol
   enzyme: aconitate hydratase [Saccharomyces cerevisiae], encoded by ACO1 (YLR304C)
   enzyme: D-threo-isocitrate hydro-lyase [Escherichia coli], encoded by acnB (b0118); cofactors: a [4Fe-4S] iron-sulfur cluster; located in cytosol
   enzyme: aconitase [Arabidopsis thaliana], encoded by ACO1 (At4g35830)
   enzyme: aconitate hydratase [Homo sapiens], encoded by ACO1 (P21399); located in cytosol
   enzyme: D-threo-isocitrate hydro-lyase (cis-aconitate-forming), gene not recorded (protein aconitase)
   enzyme: aconitate hydratase [Homo sapiens], encoded by ACO2 (Q99798); located in mitochondrial lumen
3. D-threo-isocitrate + NADP+ <=> 2-oxoglutarate + CO2 + NADPH (EC 1.1.1.42)
   enzyme: NADP+-dependent isocitrate dehydrogenase [Arabidopsis thaliana], encoded by cICDH (At1g65930)
   enzyme: isocitrate dehydrogenase [Homo sapiens], encoded by IDH2 (P48735), IDH1 (O75874)
   enzyme: isocitrate dehydrogenase [Azotobacter vinelandii], encoded by icd (P16100)
   enzyme: isocitrate dehydrogenase [Haloarcula marismortui], encoded by icd (Q5UXA4)
   enzyme: isocitrate dehydrogenase [Helicobacter pylori], encoded by icd (B2ZP83)
   enzyme: isocitrate dehydrogenase [Escherichia coli], encoded by icd (b1136); cofactors: Mn2+; inhibited by 3-oxalomalate (competitive), oxaloacetate (competitive), glyoxylate (competitive), phenylglyoxal, phosphoenolpyruvate (allosteric); located in cytosol
   enzyme: NADP-dependent isocitrate dehydrogenase [Saccharomyces cerevisiae], encoded by IDP2 (YLR174W); inhibited by 2-oxoglutarate (competitive)
   enzyme: isocitrate dehydrogenase [Mycobacterium tuberculosis], encoded by icd1 (Rv3339c); cofactors: Zn2+, Mg2+
   enzyme: isocitrate dehydrogenase [Chlorobium limicola], encoded by idh (Q8L0X8); cofactors: NADPH; inhibited by oxaloacetate (competitive)
4. 2-oxoglutarate + coenzyme A + 2 oxidized ferredoxin [iron-sulfur] cluster <=> succinyl-CoA + CO2 + 2 reduced ferredoxin [iron-sulfur] cluster + H+ (EC 1.2.7.3)
   enzyme: 2-oxoglutarate:ferredoxin oxidoreductase [Sulfolobus tokodaii], encoded by ST2300 (P72578); cofactors: a [4Fe-4S] iron-sulfur cluster, thiamine diphosphate, Mg2+
   enzyme: 2-oxoglutarate:acceptor oxidoreductase [Helicobacter pylori], encoded by oorD (O25310) + oorA (O25311) + oorB (O25312) + oorC (O25313)
   enzyme: 2-oxoglutarate synthase [Methanococcus maripaludis], encoded by korD (Q6LWM2) + korG (Q6LXN4) + korB (Q6LXN3) + korA (Q6M1B3)
   enzyme: 2-oxoglutarate:ferredoxin oxidoreductase [Hydrogenobacter thermophilus], encoded by korA (Q9AJM0) + korB (Q9AJL9)
   enzyme: 2-oxoglutarate:ferredoxin oxidoreductase [Mycobacterium tuberculosis], encoded by korB (Rv2454c) + korA (Rv2455c); cofactors: thiamine diphosphate
   enzyme: 2-oxoglutarate:ferredoxin oxidoreductase, gene not recorded (protein α subunit + β subunit); cofactors: a [4Fe-4S] iron-sulfur cluster, thiamine diphosphate; inhibited by coenzyme A (competitive)
5. succinyl-CoA + ADP + phosphate <=> succinate + coenzyme A + ATP (EC 6.2.1.5)
   enzyme: succinyl-CoA synthetase [Trypanosoma brucei], encoded by Tb927.3.2230 (Q582T6) + Tb10.6k15.3250 (Q38AM2)
   enzyme: succinyl-CoA ligase [Homo sapiens], encoded by SUCLA2 (Q9P2R7) + SUCLG1 (P53597)
   enzyme: succinate-CoA ligase, gene not recorded
   enzyme: succinyl-CoA synthetase, gene not recorded
   enzyme: succinyl-CoA synthetase [Trichomonas vaginalis], encoded by α-SCS2 (P53400) + β-SCS (Q03184); cofactors: Mg2+
   enzyme: succinyl-CoA synthetase [Escherichia coli], encoded by sucD (b0729) + sucC (b0728); cofactors: Mg2+; activated by ADP; located in cytosol
   enzyme: succinyl-CoA synthetase, gene not recorded; cofactors: Mg2+
   enzyme: succinyl-CoA synthetase (ADP-forming) [Advenella mimigardefordensis DPN7], encoded by sucD (B3TZD9) + sucC (B3TZD8); cofactors: Mn2+
   enzyme: Succinyl-CoA ligase [Mycobacterium tuberculosis], encoded by sucD (Rv0952) + sucC (Rv0951)
6. an electron-transfer quinone [out] + succinate <=> an electron-transfer quinol [out] + fumarate (EC 1.3.5.1)
   enzyme: succinate dehydrogenase (quinone) [Saccharomyces cerevisiae], encoded by SDH4 (YDR178W) + SDH3 (YKL141W) + SDH1 (YKL148C) + SDH2 (YLL041C)
   enzyme: succinate dehydrogenase [Mycobacterium tuberculosis], encoded by sdhA (O53370); located in membrane
   enzyme: succinate dehydrogenase [Arabidopsis thaliana], encoded by SDH1 (At5g66760) + SDH2 (At5g40650) + SDH3-1 (At5g09600) + SDH4 (At2g46505) + SDH5 (At1g47420) + SDH6 (At1g08480) + SDH7-2 (At3g47833) + SDH8 (At2g46390); activated by ATP, an ubiquinol; inhibited by oxaloacetate, thenoyl trifluoro acetone
7. fumarate + H2O <=> (S)-malate (EC 4.2.1.2)
   enzyme: fumarase [Helicobacter pylori], encoded by fumC (HP_1325)
   enzyme: fumarase B [Escherichia coli], encoded by fumB (b4122); inhibited by superoxide
   enzyme: fumarase [Escherichia coli], encoded by fumD (b1675), fumE (b2929); located in cytosol
   enzyme: fumarase, gene not recorded
   enzyme: fumarase [Arabidopsis thaliana], encoded by FUM2 (At5g50950); located in cytosol
   enzyme: fumarase [Ascaris suum], encoded by AY296131 (Q7Z1D9); inhibited by NAD+ (competitive), meso-tartrate (competitive), ATP (competitive)
   enzyme: fumarate hydratase [Homo sapiens], encoded by FH (P07954)
   enzyme: fumarase C [Escherichia coli], encoded by fumC (b1611); inhibited by citrate (competitive), tungstate (competitive); located in cytosol
   enzyme: fumarate hydratase, gene not recorded
   enzyme: fumarase A [Escherichia coli], encoded by fumA (b1612); cofactors: a [4Fe-4S] iron-sulfur cluster; inhibited by superoxide, 2-hydroxy-3-nitropropionate, Ag+, Cd2+, Zn2+, Hg2+
   enzyme: fumarase [Mycobacterium tuberculosis], encoded by fumC (Rv1098c)
8. (S)-malate + NAD+ <=> oxaloacetate + NADH + H+ (EC 1.1.1.37)
   enzyme: malate dehydrogenase [Arabidopsis thaliana], encoded by AT5G09660 (At5g09660), AT1G53240 (At1g53240), AT2G22780 (At2g22780)
   enzyme: malate dehydrogenase (NAD-linked) [Methylobacterium extorquens], encoded by mdh (MexAM1_META1p1537)
   enzyme: malate dehydrogenase (NAD) [Arabidopsis thaliana], encoded by At3G47520 (At3g47520); located in chloroplast
   enzyme: malate dehydrogenase (NAD) [Medicago sativa], encoded by cMDH (O48905); located in cytosol
   enzyme: malate dehydrogenase [Sus scrofa], encoded by MDH1 (P11708)
   enzyme: malate dehydrogenase [Mytilus trossulus], encoded by cmdh (Q3S893)
   enzyme: malate dehydrogenase [Mycobacterium tuberculosis], encoded by mdh (Rv1240)
   enzyme: malate dehydrogenase [Homo sapiens], encoded by MDH1 (P40925)
   enzyme: malate dehydrogenase (NAD), gene not recorded
   enzyme: malate dehydrogenase [Triticum aestivum], encoded by cyMDH (A3KLL4); located in cytosol
   enzyme: malate dehydrogenase [Escherichia coli], encoded by mdh (b3236); located in membrane, cytosol
   enzyme: malate dehydrogenase, gene not recorded
   enzyme: malate dehydrogenase [Homo sapiens], encoded by MDH2 (P40926); located in mitochondrial lumen
9. acetyl-CoA + H2O + oxaloacetate => citrate + coenzyme A + H+ (EC 2.3.3.3, 2.3.3.16, 2.3.3.1)
   enzyme: citrate synthase [Escherichia coli], encoded by gltA (b0720); activated by acetyl-CoA (allosteric), K+, ADP-D-ribose; inhibited by 2-oxoglutarate (allosteric), adenosine 3'-monophosphate (competitive), carboxymethyl-CoA, NADH (allosteric), propanoyl-CoA; located in cytosol
   enzyme: citrate synthase, gene not recorded
   enzyme: citrate synthase [Mycobacterium tuberculosis], encoded by gltA2 (Rv0896)
   enzyme: citrate synthase [Daucus carota], encoded by CS (O80433); located in mitochondrion
   enzyme: citrate synthase [Acetobacter aceti], encoded by aarA (P20901)
   enzyme: citrate synthase [Saccharomyces cerevisiae], encoded by CIT3 (YPR001W)
   enzyme: citrate synthase [Helicobacter pylori], encoded by gltA (HP_0026)
   enzyme: citrate synthase [Escherichia coli], encoded by prpC (b0333); located in cytosol
   enzyme: citrate synthase [Haloarcula marismortui], encoded by citZ (Q5UZI9)
   enzyme: citrate synthase [Homo sapiens], encoded by CS (O75390)
   enzyme: citrate synthase [Arabidopsis thaliana], encoded by CSY4 (At2g44350); located in mitochondrion

Genes (66): ACO2, Aco, acnB, ACO1, acn, acnA, cICDH, IDH2, icd, IDH1, IDP2, icd1, idh, ST2300, oorD, oorA, oorB, oorC, korD, korG, korB, korA, Tb927.3.2230, Tb10.6k15.3250, SUCLA2, SUCLG1, α-SCS2, β-SCS, sucD, sucC, SDH4, SDH3, SDH1, SDH2, sdhA, SDH3-1, SDH5, SDH6, SDH7-2, SDH8, fumC, fumB, fumD, FUM2, AY296131, FH, fumE, fumA, AT5G09660, mdh, At3G47520, cMDH, MDH1, cmdh, AT1G53240, cyMDH, AT2G22780, MDH2, gltA, gltA2, CS, aarA, CIT3, prpC, citZ, CSY4

The pathway described above is: TCA cycle V (2-oxoglutarate synthase)

Identifier: PWY-6969
Synonyms: citric acid cycle; tricarboxylic acid cycle; Szent-Gyorgyi-Krebs cycle; Krebs cycle; TCA cycle V (2-oxoglutarate:ferredoxin oxidoreductase); reversed TCA cycle
Pathway class: Reductive TCA Cycles; TCA cycle
Expected taxonomic range: Aquificae; Archaea; Cyanobacteriota; Euglenida; Pseudomonadota; Actinobacteria
Key reactions: 2-oxoglutarate synthase; succinyl-CoA synthetase
